Type: protein
Organism: Homo sapiens

Curated causal relations that act on it:
1. SMAD1 (SMAD family member 1) up-regulates the quantity of [this protein] by transcriptional regulation.
  Evidence (PMID 22219353; Mus musculus): Chromatin immunoprecipitation (ChIP) revealed a subset of the BIG (BMP4 induced genes) signature, including Satb2, Smad6, [this protein], Gadd45γ and Gata3, that was bound by Smad1/5 in the developing mandible, revealing direct Smad-mediated regulation
2. SMAD5 (SMAD family member 5) up-regulates the quantity of [this protein] by transcriptional regulation.
  Evidence (PMID 22219353; Mus musculus): Chromatin immunoprecipitation (ChIP) revealed a subset of the BIG (BMP4 induced genes) signature, including Satb2, Smad6, [this protein], Gadd45γ and Gata3, that was bound by Smad1/5 in the developing mandible, revealing direct Smad-mediated regulation
3. PRKACA (cAMP-dependent protein kinase catalytic subunit alpha) down-regulates the activity of [this protein] by phosphorylation at Ser109 (KERRRTEsINSAFAE), Thr107 (PKKERRRtESINSAF).
  Evidence (PMID 14636580; Rattus norvegicus, Rcho-1 cell): In vitro and in vivo phosphorylation studies show that both PKA and PKC can phosphorylate [this protein] and -2. T107; S109 within helix I and S98 within the basic domain, are the phosphorylated residues. We determined that modification of [this protein] at residues 107 and 109 affects dimerization affinities with E-proteins, thus changing the bHLH dimer equilibrium within the cell. These modifications also affect [this protein] function.
4. PRKACA (cAMP-dependent protein kinase catalytic subunit alpha) acts, with unknown effect, on [this protein] by phosphorylation at Ser98 (RLGRRKGsGPKKERR).
  Evidence (PMID 14636580; Rattus norvegicus, Rcho-1 cell): In vitro and in vivo phosphorylation studies show that both PKA and PKC can phosphorylate [this protein] and -2. T107; S109 within helix I and S98 within the basic domain, are the phosphorylated residues. We determined that modification of [this protein] at residues 107 and 109 affects dimerization affinities with E-proteins, thus changing the bHLH dimer equilibrium within the cell. These modifications also affect [this protein] function.
5. PRKCA (Protein kinase C alpha type) acts, with unknown effect, on [this protein] by phosphorylation at Thr107 (PKKERRRtESINSAF), Ser98 (RLGRRKGsGPKKERR), Ser109 (KERRRTEsINSAFAE).
  Evidence (PMID 14636580; Homo sapiens, HEK-293 cell): In vitro and in vivo phosphorylation studies show that both PKA and PKC can phosphorylate [this protein] and -2. In addition, phosphopeptide mapping analysis of wild-type and mutant forms of [this protein] shows that three of these conserved residues, T107; S109 within helix I and S98 within the basic domain, are the phosphorylated residues.

Regulated entity: HAND1
Identifier: O96004
Protein name: Heart- and neural crest derivatives-expressed protein 1